Pathway figure: New Antibacterial Bagremycins F and G from the Marine-Derived Streptomyces sp. ZZ745
Paper: New Antibacterial Bagremycins F and G from the Marine-Derived Streptomyces sp. ZZ745. Di Zhang, et al. Mar Drugs. 2018 Sep;16(9):330. PMC6163353, F3

Caption: Proposed biosynthetic pathway of bagremycins (C4H: cinnamate 4-hydroxylase; 10-CHO-THF: 10-formyltetrahydrofolate [,]; DCL: decarboxylase; PAL: phenylalanine ammonia lyase; SAM: S-adenosylmethionine; TAL: tyrosine ammonia lyase; 3,4-AHBA: 3-amino-4-hydroxybenzoic acid).
